Curated chemical-gene interactions, Comparative Toxicogenomics Database
Organism: Xenopus laevis

The compound binds to protein:
- AR, PGR (PMID 29205417)

Effects on cell and tissue processes:
- the compound inhibits the reaction [Androstenedione results in increased oocyte maturation], in Oocytes (PMID 29205417)
- the compound inhibits the reaction [Progesterone results in increased oocyte maturation], in Oocytes (PMID 29205417)

Compound: 2-ethoxyethanol (MeSH C021296)
